MNXR193631: reaction in the MetaNetX namespace

Reaction: acetyl-CoA + alpha-D-Galf-(1->4)-alpha-D-Gal-(1->3)-beta-D-ManNAc-(1->6)-beta-D-Galf-(1->3)-alpha-D-GlcNAc-PP-Und = alpha-D-Galf-(1->4)-alpha-D-Gal-(1->3)-beta-D-ManNAc-(1->6)-2-O-acetyl-beta-D-Galf-(1->3)-alpha-D-GlcNAc-PP-Und + CoA
Mass and charge balanced.
Compounds:
- acetyl-CoA (MNXM1104266; chebi:57288), C23H34N7O17P3S, charge -4, SMILES CC(=O)SCCNC(=O)CCNC(=O)[C@H](O)C(C)(C)COP(=O)([O-])OP(=O)([O-])OC[C@H]1O[C@@H](N2C=NC3=C2N=CN=C3N)[C@H](O)[C@@H]1OP(=O)([O-])[O-]
- alpha-D-Galf-(1->4)-alpha-D-Gal-(1->3)-beta-D-ManNAc-(1->6)-beta-D-Galf-(1->3)-alpha-D-GlcNAc-PP-Und (MNXM1132696; metacycM:CPD-24040), C89H146N2O32P2, charge -2, SMILES CC(=O)N[C@@H]1[C@H](OC[C@@H](O)[C@@H]2O[C@@H](O[C@H]3[C@H](O)[C@@H](CO)O[C@H](OP(=O)([O-])OP(=O)([O-])OC/C=C(/C)CC/C=C(/C)CC/C=C(/C)CC/C=C(/C)CC/C=C(/C)CC/C=C(/C)CC/C=C(/C)CC/C=C(/C)CC/C=C(\C)CC/C=C(\C)CCC=C(C)C)[C@@H]3NC(C)=O)[C@H](O)[C@H]2O)O[C@H](CO)[C@@H](O)[C@@H]1O[C@H]1O[C@H](CO)[C@H](O[C@H]2O[C@@H]([C@H](O)CO)[C@H](O)[C@H]2O)[C@H](O)[C@H]1O
- alpha-D-Galf-(1->4)-alpha-D-Gal-(1->3)-beta-D-ManNAc-(1->6)-2-O-acetyl-beta-D-Galf-(1->3)-alpha-D-GlcNAc-PP-Und (MNXM1132518; metacycM:CPD-23777), C91H148N2O33P2, charge -2, SMILES CC(=O)N[C@@H]1[C@H](OC[C@@H](O)[C@@H]2O[C@@H](O[C@H]3[C@H](O)[C@@H](CO)O[C@H](OP(=O)([O-])OP(=O)([O-])OC/C=C(/C)CC/C=C(/C)CC/C=C(/C)CC/C=C(/C)CC/C=C(/C)CC/C=C(/C)CC/C=C(/C)CC/C=C(/C)CC/C=C(\C)CC/C=C(\C)CCC=C(C)C)[C@@H]3NC(C)=O)[C@H](OC(C)=O)[C@H]2O)O[C@H](CO)[C@@H](O)[C@@H]1O[C@H]1O[C@H](CO)[C@H](O[C@H]2O[C@@H]([C@H](O)CO)[C@H](O)[C@H]2O)[C@H](O)[C@H]1O
- CoA (MNXM727276; chebi:57287), C21H32N7O16P3S, charge -4, SMILES CC(C)(COP(=O)([O-])OP(=O)([O-])OC[C@H]1O[C@@H](N2C=NC3=C2N=CN=C3N)[C@H](O)[C@@H]1OP(=O)([O-])[O-])[C@@H](O)C(=O)NCCC(=O)NCCS
EC numbers: 2.3.1

The same reaction in each source database:
- MetaCyc RXN-22066: acetyl-CoA + alpha-D-Galf-(1->4)-alpha-D-Gal-(1->3)-beta-D-ManNAc-(1->6)-beta-D-Galf-(1->3)-alpha-D-GlcNAc-PP-Und => alpha-D-Galf-(1->4)-alpha-D-Gal-(1->3)-beta-D-ManNAc-(1->6)-2-O-acetyl-beta-D-Galf-(1->3)-alpha-D-GlcNAc-PP-Und + coenzyme A
